Reaction: NADH + biphenyl-2,3-diol + H(+) = (2R,3S)-3-phenylcyclohexa-3,5-diene-1,2-diol + NAD(+)
Mass and charge balanced.
Compounds:
- NADH (MNXM10; chebi:57945), C21H27N7O14P2, charge -2, SMILES NC(=O)C1=CN([C@@H]2O[C@H](COP(=O)([O-])OP(=O)([O-])OC[C@H]3O[C@@H](N4C=NC5=C4N=CN=C5N)[C@H](O)[C@@H]3O)[C@@H](O)[C@H]2O)C=CC1
- biphenyl-2,3-diol (MNXM1143; chebi:16205), C12H10O2, charge 0, SMILES OC1=CC=CC(C2=CC=CC=C2)=C1O
- H(+) (MNXM1; mnx:PROTON), H, charge 1, SMILES [H+]
- (2R,3S)-3-phenylcyclohexa-3,5-diene-1,2-diol (MNXM2294; chebi:32922), C12H12O2, charge 0, SMILES O[C@@H]1C(C2=CC=CC=C2)=CC=C[C@@H]1O
- NAD(+) (MNXM8; chebi:57540), C21H26N7O14P2, charge -1, SMILES NC(=O)C1=CC=C[N+]([C@@H]2O[C@H](COP(=O)([O-])OP(=O)([O-])OC[C@H]3O[C@@H](N4C=NC5=C4N=CN=C5N)[C@H](O)[C@@H]3O)[C@@H](O)[C@H]2O)=C1

The same reaction in each source database:
- KEGG: cis-2,3-Dihydro-2,3-dihydroxybiphenyl + NAD+ <=> Biphenyl-2,3-diol + NADH + H+
- MetaCyc: cis-3-phenylcyclohexa-3,5-diene-1,2-diol + NAD+ => biphenyl-2,3-diol + NADH + H+
- Rhea: (2R,3S)-3-phenylcyclohexa-3,5-diene-1,2-diol + NAD(+) = biphenyl-2,3-diol + NADH + H(+)
- ModelSEED: NAD + cis-2,3-Dihydro-2,3-dihydroxybiphenyl = NADH + H+ + 3-Phenylcatechol

Names: cis-3-phenylcyclohexa-3,5-diene-1,2-diol:NAD+ oxidoreductase; 2,3-dihydro-2,3-dihydroxybiphenyl dehydrogenase; R05239; cis-2,3-dihydrobiphenyl-2,3-diol dehydrogenase
EC numbers: 1.3.1.56 (cis-2,3-dihydrobiphenyl-2,3-diol dehydrogenase)
Source identifiers: KEGG R05239, MetaCyc 1.3.1.56-RXN, Rhea 17033, ModelSEED rxn03554
MetaNetX MNXR109415
